SMARCB1 (SWI/SNF related, matrix associated, actin dependent regulator of chromatin, subfamily b, member 1)
Signalling relations curated in SPIKE. Organism: Homo sapiens.

- Member of: SWI/SNF (complex); BAF (complex)
- Upstream: ATM regulates (effect not stated) SMARCB1 by phosphorylation [Matsuoka 2007, PMID 17525332]
- Upstream: AKT1 activates (+) SMARCB1 by phosphorylation [Foster 2006, PMID 16568092]
- Downstream: SMARCB1 activates (+) MYC by physical interaction [Roberts 2004, PMID 14964309]
- Interacts with: ROBO2 (IP) [PMID 16713569]; XPC (IP) [PMID 19805520]; MYC (IP) [PMID 10319872, 19234532]; ACTL6A (Y2H) [PMID 17145710]; TP53 (IP) [PMID 11950834, 16713569]; SMARCC2 (IP) [PMID 16713569]; ENOPH1 (IP) [PMID 10365963]; RELB (Y2H) [PMID 14743216, 17145710]; ARID2 (Y2H) [PMID 15985610, 17145710]; SMARCA4 (Y2H) [PMID 17145710]; UBQLN4 (IP) [PMID 16169070, 16713569]